Pathway figure: Architecture and signaling of the Drosophila testis niche
Paper: Genetics of Gonadal Stem Cell Renewal. Leah Joy Greenspan, et al. Annu Rev Cell Dev Biol. ;31:291-315. PMC4659427, Figure 1
Candidate Drosophila melanogaster genes, from OCR of the figure and alias matching: cyst, Gsc, On, Off, hh, zfh1, dpp, gbb, chinmo, bam

Caption: The architecture and signaling of the Drosophila testis niche. (a) Somatic hub cells ( green) signal to attached germline and somatic cyst stem cells (GSCs, orange, and CySCs, blue, respectively). GSCs asymmetrically divide to produce daughter gonialblasts (light orange), which are displaced from the hub and undergo four mitotic divisions with incomplete cytokinesis, producing interconnected spermatogonia (light orange). CySCs divide asymmetrically to produce daughter cyst cells (light blue); two encase each gonialblast and elongate to accommodate differentiating germ cells throughout spermatogenesis. Panel adapted from . (b) Hub cells secrete the ligand Unpaired (Upd), activating Janus kinase–Signal transducer and activator of transcription ( JAK-STAT) signaling in GSCs and CySCs, which is required for their maintenance. The downstream targets of STAT in GSCs are unknown, but two targets of STAT in the CySCs, zinc-finger homeodomain protein 1 (zfh1) and chronologically inappropriate morphogenesis (chinmo), are essential for CySC self-renewal (, ). Hedgehog signaling, which is activated by the ligand Hedgehog secreted from the hub, is also required for CySC but not GSC maintenance. Although its downstream targets are unknown, it may contribute to GSC maintenance by regulating Bone morphogenetic protein (BMP) signaling (). The hub and CySCs both secrete the ligands Decapentaplegic (Dpp) and Glass bottom boat (Gbb); this secretion is thought to result from activated STAT or one of its downstream targets (, ). Secretion of these ligands activates the BMP signaling pathway in GSCs. This, in turn, represses the differentiation factor Bag-of-marbles (Bam). Gonialblasts do not receive enough BMP signaling to repress bam expression and thus upregulate bam, initiating the differentiation process. Daughter cells in each lineage are thought to receive fewer niche signals as a result of their displacement from the hub. If these niche signals fall below a certain threshold, they can be overridden by the acquisition of new signals that promote differentiation, such as those triggered by Epidermal growth factor (EGF) signaling within the CySC lineage.
